Organism: Bos taurus

Pathways
De Novo Triacylglycerol Biosynthesis TG(10:0/22:0/a-25:0) (SMP0108732); De Novo Triacylglycerol Biosynthesis TG(10:0/22:0/i-12:0) (SMP0108733); De Novo Triacylglycerol Biosynthesis TG(10:0/22:0/i-13:0) (SMP0108734); De Novo Triacylglycerol Biosynthesis TG(10:0/22:0/i-14:0) (SMP0108735); De Novo Triacylglycerol Biosynthesis TG(10:0/22:0/i-15:0) (SMP0108736); De Novo Triacylglycerol Biosynthesis TG(10:0/22:0/i-16:0) (SMP0108737); De Novo Triacylglycerol Biosynthesis TG(10:0/22:0/i-17:0) (SMP0108738); De Novo Triacylglycerol Biosynthesis TG(10:0/22:0/i-18:0) (SMP0108739); De Novo Triacylglycerol Biosynthesis TG(10:0/22:0/i-19:0) (SMP0108740); De Novo Triacylglycerol Biosynthesis TG(10:0/22:0/i-20:0) (SMP0108741); De Novo Triacylglycerol Biosynthesis TG(10:0/22:0/i-21:0) (SMP0108742); De Novo Triacylglycerol Biosynthesis TG(10:0/22:0/i-22:0) (SMP0108743); De Novo Triacylglycerol Biosynthesis TG(10:0/22:0/i-24:0) (SMP0108744); De Novo Triacylglycerol Biosynthesis TG(10:0/8:0/17:0) (SMP0108457); De Novo Triacylglycerol Biosynthesis TG(10:0/8:0/8:0) (SMP0108519); De Novo Triacylglycerol Biosynthesis TG(10:0/8:0/a-13:0) (SMP0108745); De Novo Triacylglycerol Biosynthesis TG(10:0/8:0/a-15:0) (SMP0108746); De Novo Triacylglycerol Biosynthesis TG(10:0/8:0/a-17:0) (SMP0108747); De Novo Triacylglycerol Biosynthesis TG(10:0/8:0/a-21:0) (SMP0108748); De Novo Triacylglycerol Biosynthesis TG(10:0/8:0/a-25:0) (SMP0108749); De Novo Triacylglycerol Biosynthesis TG(10:0/8:0/i-12:0) (SMP0108750); De Novo Triacylglycerol Biosynthesis TG(10:0/8:0/i-13:0) (SMP0108751); De Novo Triacylglycerol Biosynthesis TG(10:0/8:0/i-14:0) (SMP0108752); De Novo Triacylglycerol Biosynthesis TG(10:0/8:0/i-15:0) (SMP0108753); De Novo Triacylglycerol Biosynthesis TG(10:0/8:0/i-16:0) (SMP0108754); De Novo Triacylglycerol Biosynthesis TG(10:0/8:0/i-17:0) (SMP0108755); De Novo Triacylglycerol Biosynthesis TG(10:0/8:0/i-18:0) (SMP0108756); De Novo Triacylglycerol Biosynthesis TG(10:0/8:0/i-19:0) (SMP0108757); De Novo Triacylglycerol Biosynthesis TG(10:0/8:0/i-20:0) (SMP0108759); De Novo Triacylglycerol Biosynthesis TG(10:0/8:0/i-21:0) (SMP0111848); De Novo Triacylglycerol Biosynthesis TG(10:0/8:0/i-22:0) (SMP0108761); De Novo Triacylglycerol Biosynthesis TG(10:0/8:0/i-24:0) (SMP0108763); De Novo Triacylglycerol Biosynthesis TG(10:0/a-13:0/a-13:0) (SMP0108765); De Novo Triacylglycerol Biosynthesis TG(10:0/a-13:0/a-15:0) (SMP0108767); De Novo Triacylglycerol Biosynthesis TG(10:0/a-13:0/a-17:0) (SMP0108768); De Novo Triacylglycerol Biosynthesis TG(10:0/a-13:0/a-21:0) (SMP0108770); De Novo Triacylglycerol Biosynthesis TG(10:0/a-13:0/a-25:0) (SMP0108772); De Novo Triacylglycerol Biosynthesis TG(10:0/a-13:0/i-12:0) (SMP0108774); De Novo Triacylglycerol Biosynthesis TG(10:0/a-13:0/i-13:0) (SMP0108775); De Novo Triacylglycerol Biosynthesis TG(10:0/a-13:0/i-14:0) (SMP0108777); De Novo Triacylglycerol Biosynthesis TG(10:0/a-13:0/i-15:0) (SMP0108778); De Novo Triacylglycerol Biosynthesis TG(10:0/a-13:0/i-16:0) (SMP0108779); De Novo Triacylglycerol Biosynthesis TG(10:0/a-13:0/i-17:0) (SMP0108780); De Novo Triacylglycerol Biosynthesis TG(10:0/a-13:0/i-18:0) (SMP0108781); De Novo Triacylglycerol Biosynthesis TG(10:0/a-13:0/i-19:0) (SMP0108782); De Novo Triacylglycerol Biosynthesis TG(10:0/a-13:0/i-20:0) (SMP0108783); De Novo Triacylglycerol Biosynthesis TG(10:0/a-13:0/i-21:0) (SMP0108784); De Novo Triacylglycerol Biosynthesis TG(10:0/a-13:0/i-22:0) (SMP0108785); De Novo Triacylglycerol Biosynthesis TG(10:0/a-13:0/i-24:0) (SMP0108786); De Novo Triacylglycerol Biosynthesis TG(10:0/a-15:0/a-15:0) (SMP0108787); De Novo Triacylglycerol Biosynthesis TG(10:0/a-15:0/a-17:0) (SMP0108788); De Novo Triacylglycerol Biosynthesis TG(10:0/a-15:0/a-21:0) (SMP0108789); De Novo Triacylglycerol Biosynthesis TG(10:0/a-15:0/a-25:0) (SMP0108790); De Novo Triacylglycerol Biosynthesis TG(10:0/a-15:0/i-12:0) (SMP0108791); De Novo Triacylglycerol Biosynthesis TG(10:0/a-15:0/i-13:0) (SMP0108792); De Novo Triacylglycerol Biosynthesis TG(10:0/a-15:0/i-14:0) (SMP0108793); De Novo Triacylglycerol Biosynthesis TG(10:0/a-15:0/i-15:0) (SMP0108794); De Novo Triacylglycerol Biosynthesis TG(10:0/a-15:0/i-16:0) (SMP0108795); De Novo Triacylglycerol Biosynthesis TG(10:0/a-15:0/i-17:0) (SMP0108796); De Novo Triacylglycerol Biosynthesis TG(10:0/a-15:0/i-18:0) (SMP0108797); De Novo Triacylglycerol Biosynthesis TG(10:0/a-15:0/i-19:0) (SMP0108798); De Novo Triacylglycerol Biosynthesis TG(10:0/a-15:0/i-20:0) (SMP0108799); De Novo Triacylglycerol Biosynthesis TG(10:0/a-15:0/i-21:0) (SMP0108800); De Novo Triacylglycerol Biosynthesis TG(10:0/a-15:0/i-22:0) (SMP0108801); De Novo Triacylglycerol Biosynthesis TG(10:0/a-15:0/i-24:0) (SMP0108802); De Novo Triacylglycerol Biosynthesis TG(10:0/a-17:0/a-17:0) (SMP0108803); De Novo Triacylglycerol Biosynthesis TG(10:0/a-17:0/a-21:0) (SMP0108804); De Novo Triacylglycerol Biosynthesis TG(10:0/a-17:0/a-25:0) (SMP0108805); De Novo Triacylglycerol Biosynthesis TG(10:0/a-17:0/i-12:0) (SMP0108806); De Novo Triacylglycerol Biosynthesis TG(10:0/a-17:0/i-13:0) (SMP0108807); De Novo Triacylglycerol Biosynthesis TG(10:0/a-17:0/i-14:0) (SMP0108808); De Novo Triacylglycerol Biosynthesis TG(10:0/a-17:0/i-15:0) (SMP0108809); De Novo Triacylglycerol Biosynthesis TG(10:0/a-17:0/i-16:0) (SMP0108810); De Novo Triacylglycerol Biosynthesis TG(10:0/a-17:0/i-17:0) (SMP0108811); De Novo Triacylglycerol Biosynthesis TG(10:0/a-17:0/i-18:0) (SMP0108812); De Novo Triacylglycerol Biosynthesis TG(10:0/a-17:0/i-19:0) (SMP0108813); De Novo Triacylglycerol Biosynthesis TG(10:0/a-17:0/i-20:0) (SMP0108814); De Novo Triacylglycerol Biosynthesis TG(10:0/a-17:0/i-21:0) (SMP0108815); De Novo Triacylglycerol Biosynthesis TG(10:0/a-17:0/i-22:0) (SMP0108816); De Novo Triacylglycerol Biosynthesis TG(10:0/a-17:0/i-24:0) (SMP0108817); De Novo Triacylglycerol Biosynthesis TG(10:0/a-21:0/a-21:0) (SMP0108818); De Novo Triacylglycerol Biosynthesis TG(10:0/a-21:0/a-25:0) (SMP0108819); De Novo Triacylglycerol Biosynthesis TG(10:0/a-21:0/i-12:0) (SMP0108820); De Novo Triacylglycerol Biosynthesis TG(10:0/a-21:0/i-13:0) (SMP0108821); De Novo Triacylglycerol Biosynthesis TG(10:0/a-21:0/i-14:0) (SMP0108822); De Novo Triacylglycerol Biosynthesis TG(10:0/a-21:0/i-15:0) (SMP0108823); De Novo Triacylglycerol Biosynthesis TG(10:0/a-21:0/i-16:0) (SMP0108824); De Novo Triacylglycerol Biosynthesis TG(10:0/a-21:0/i-17:0) (SMP0108825); De Novo Triacylglycerol Biosynthesis TG(10:0/a-21:0/i-18:0) (SMP0108826); De Novo Triacylglycerol Biosynthesis TG(10:0/a-21:0/i-19:0) (SMP0108827); De Novo Triacylglycerol Biosynthesis TG(10:0/a-21:0/i-20:0) (SMP0108828); De Novo Triacylglycerol Biosynthesis TG(10:0/a-21:0/i-21:0) (SMP0108829); De Novo Triacylglycerol Biosynthesis TG(10:0/a-21:0/i-22:0) (SMP0108830); De Novo Triacylglycerol Biosynthesis TG(10:0/a-21:0/i-24:0) (SMP0108831); De Novo Triacylglycerol Biosynthesis TG(10:0/a-25:0/i-12:0) (SMP0108832); De Novo Triacylglycerol Biosynthesis TG(10:0/a-25:0/i-13:0) (SMP0108833); De Novo Triacylglycerol Biosynthesis TG(10:0/a-25:0/i-14:0) (SMP0108834); De Novo Triacylglycerol Biosynthesis TG(10:0/a-25:0/i-15:0) (SMP0108835); De Novo Triacylglycerol Biosynthesis TG(10:0/a-25:0/i-16:0) (SMP0108836); De Novo Triacylglycerol Biosynthesis TG(10:0/a-25:0/i-17:0) (SMP0108837); De Novo Triacylglycerol Biosynthesis TG(10:0/a-25:0/i-18:0) (SMP0108838); De Novo Triacylglycerol Biosynthesis TG(10:0/a-25:0/i-19:0) (SMP0108839); De Novo Triacylglycerol Biosynthesis TG(10:0/a-25:0/i-20:0) (SMP0108840); De Novo Triacylglycerol Biosynthesis TG(10:0/i-12:0/i-12:0) (SMP0108841); De Novo Triacylglycerol Biosynthesis TG(10:0/i-12:0/i-13:0) (SMP0108842); De Novo Triacylglycerol Biosynthesis TG(10:0/i-12:0/i-14:0) (SMP0108843); De Novo Triacylglycerol Biosynthesis TG(10:0/i-12:0/i-15:0) (SMP0108844); De Novo Triacylglycerol Biosynthesis TG(10:0/i-12:0/i-16:0) (SMP0108845); De Novo Triacylglycerol Biosynthesis TG(10:0/i-12:0/i-17:0) (SMP0108846); De Novo Triacylglycerol Biosynthesis TG(10:0/i-12:0/i-18:0) (SMP0108847); De Novo Triacylglycerol Biosynthesis TG(10:0/i-12:0/i-19:0) (SMP0108848); De Novo Triacylglycerol Biosynthesis TG(10:0/i-12:0/i-20:0) (SMP0108849); De Novo Triacylglycerol Biosynthesis TG(10:0/i-12:0/i-21:0) (SMP0108850); De Novo Triacylglycerol Biosynthesis TG(10:0/i-12:0/i-22:0) (SMP0108851); De Novo Triacylglycerol Biosynthesis TG(10:0/i-12:0/i-24:0) (SMP0108852); De Novo Triacylglycerol Biosynthesis TG(10:0/i-13:0/i-13:0) (SMP0108853); De Novo Triacylglycerol Biosynthesis TG(10:0/i-13:0/i-14:0) (SMP0108854); De Novo Triacylglycerol Biosynthesis TG(10:0/i-13:0/i-15:0) (SMP0108855); De Novo Triacylglycerol Biosynthesis TG(10:0/i-13:0/i-16:0) (SMP0108856); De Novo Triacylglycerol Biosynthesis TG(10:0/i-13:0/i-17:0) (SMP0108857); De Novo Triacylglycerol Biosynthesis TG(10:0/i-13:0/i-18:0) (SMP0108858); De Novo Triacylglycerol Biosynthesis TG(10:0/i-13:0/i-19:0) (SMP0108859); De Novo Triacylglycerol Biosynthesis TG(10:0/i-13:0/i-20:0) (SMP0108860); De Novo Triacylglycerol Biosynthesis TG(10:0/i-13:0/i-21:0) (SMP0108861); De Novo Triacylglycerol Biosynthesis TG(10:0/i-13:0/i-22:0) (SMP0108862); De Novo Triacylglycerol Biosynthesis TG(10:0/i-13:0/i-24:0) (SMP0108863); De Novo Triacylglycerol Biosynthesis TG(10:0/i-14:0/i-14:0) (SMP0108864); De Novo Triacylglycerol Biosynthesis TG(10:0/i-14:0/i-15:0) (SMP0108865); De Novo Triacylglycerol Biosynthesis TG(10:0/i-14:0/i-16:0) (SMP0108866); De Novo Triacylglycerol Biosynthesis TG(10:0/i-14:0/i-17:0) (SMP0108867); De Novo Triacylglycerol Biosynthesis TG(10:0/i-14:0/i-18:0) (SMP0108868); De Novo Triacylglycerol Biosynthesis TG(10:0/i-14:0/i-19:0) (SMP0108869); De Novo Triacylglycerol Biosynthesis TG(10:0/i-14:0/i-20:0) (SMP0108870); De Novo Triacylglycerol Biosynthesis TG(10:0/i-14:0/i-21:0) (SMP0108871); De Novo Triacylglycerol Biosynthesis TG(10:0/i-14:0/i-22:0) (SMP0108872); De Novo Triacylglycerol Biosynthesis TG(10:0/i-14:0/i-24:0) (SMP0108873); De Novo Triacylglycerol Biosynthesis TG(10:0/i-15:0/i-15:0) (SMP0108874); De Novo Triacylglycerol Biosynthesis TG(10:0/i-15:0/i-16:0) (SMP0108875); De Novo Triacylglycerol Biosynthesis TG(10:0/i-15:0/i-17:0) (SMP0108876); De Novo Triacylglycerol Biosynthesis TG(10:0/i-15:0/i-18:0) (SMP0108877); De Novo Triacylglycerol Biosynthesis TG(10:0/i-15:0/i-19:0) (SMP0108878); De Novo Triacylglycerol Biosynthesis TG(10:0/i-15:0/i-20:0) (SMP0108879); De Novo Triacylglycerol Biosynthesis TG(10:0/i-15:0/i-21:0) (SMP0108880); De Novo Triacylglycerol Biosynthesis TG(10:0/i-15:0/i-22:0) (SMP0108881); De Novo Triacylglycerol Biosynthesis TG(10:0/i-15:0/i-24:0) (SMP0108882); De Novo Triacylglycerol Biosynthesis TG(10:0/i-16:0/i-16:0) (SMP0108883); De Novo Triacylglycerol Biosynthesis TG(10:0/i-16:0/i-17:0) (SMP0108884); De Novo Triacylglycerol Biosynthesis TG(10:0/i-16:0/i-18:0) (SMP0108885); De Novo Triacylglycerol Biosynthesis TG(10:0/i-16:0/i-19:0) (SMP0108886); De Novo Triacylglycerol Biosynthesis TG(10:0/i-16:0/i-20:0) (SMP0108887); De Novo Triacylglycerol Biosynthesis TG(10:0/i-16:0/i-21:0) (SMP0108888); De Novo Triacylglycerol Biosynthesis TG(10:0/i-16:0/i-22:0) (SMP0108889); De Novo Triacylglycerol Biosynthesis TG(10:0/i-16:0/i-24:0) (SMP0108890); De Novo Triacylglycerol Biosynthesis TG(10:0/i-17:0/i-17:0) (SMP0108891); De Novo Triacylglycerol Biosynthesis TG(10:0/i-17:0/i-18:0) (SMP0108892); De Novo Triacylglycerol Biosynthesis TG(10:0/i-17:0/i-19:0) (SMP0108893); De Novo Triacylglycerol Biosynthesis TG(10:0/i-17:0/i-20:0) (SMP0108894); De Novo Triacylglycerol Biosynthesis TG(10:0/i-17:0/i-21:0) (SMP0108895); De Novo Triacylglycerol Biosynthesis TG(10:0/i-17:0/i-22:0) (SMP0108896); De Novo Triacylglycerol Biosynthesis TG(10:0/i-17:0/i-24:0) (SMP0108897); De Novo Triacylglycerol Biosynthesis TG(10:0/i-18:0/i-18:0) (SMP0108898); De Novo Triacylglycerol Biosynthesis TG(10:0/i-18:0/i-19:0) (SMP0108899); De Novo Triacylglycerol Biosynthesis TG(10:0/i-18:0/i-20:0) (SMP0108900); De Novo Triacylglycerol Biosynthesis TG(10:0/i-18:0/i-21:0) (SMP0108901); De Novo Triacylglycerol Biosynthesis TG(10:0/i-18:0/i-22:0) (SMP0108902); De Novo Triacylglycerol Biosynthesis TG(10:0/i-18:0/i-24:0) (SMP0108903); De Novo Triacylglycerol Biosynthesis TG(10:0/i-19:0/i-19:0) (SMP0108904); De Novo Triacylglycerol Biosynthesis TG(10:0/i-19:0/i-20:0) (SMP0108905); De Novo Triacylglycerol Biosynthesis TG(10:0/i-19:0/i-21:0) (SMP0108906); De Novo Triacylglycerol Biosynthesis TG(10:0/i-19:0/i-22:0) (SMP0108907); De Novo Triacylglycerol Biosynthesis TG(10:0/i-19:0/i-24:0) (SMP0108908); De Novo Triacylglycerol Biosynthesis TG(10:0/i-20:0/i-20:0) (SMP0108909); De Novo Triacylglycerol Biosynthesis TG(10:0/i-20:0/i-21:0) (SMP0108910); De Novo Triacylglycerol Biosynthesis TG(10:0/i-20:0/i-22:0) (SMP0108911); De Novo Triacylglycerol Biosynthesis TG(10:0/i-20:0/i-24:0) (SMP0108912); De Novo Triacylglycerol Biosynthesis TG(10:0/i-21:0/a-25:0) (SMP0108913); De Novo Triacylglycerol Biosynthesis TG(10:0/i-21:0/i-21:0) (SMP0108914); De Novo Triacylglycerol Biosynthesis TG(10:0/i-21:0/i-22:0) (SMP0108915); De Novo Triacylglycerol Biosynthesis TG(10:0/i-21:0/i-24:0) (SMP0108916); De Novo Triacylglycerol Biosynthesis TG(10:0/i-22:0/a-25:0) (SMP0108917); De Novo Triacylglycerol Biosynthesis TG(10:0/i-22:0/i-22:0) (SMP0108918); De Novo Triacylglycerol Biosynthesis TG(10:0/i-22:0/i-24:0) (SMP0108919); De Novo Triacylglycerol Biosynthesis TG(10:0/i-24:0/a-25:0) (SMP0108920); De Novo Triacylglycerol Biosynthesis TG(10:0/i-24:0/i-24:0) (SMP0108921); De Novo Triacylglycerol Biosynthesis TG(12:0/12:0/12:0) (SMP0108243); De Novo Triacylglycerol Biosynthesis TG(14:0/14:0/14:0) (SMP0072652); De Novo Triacylglycerol Biosynthesis TG(14:0/14:0/14:1(9Z)) (SMP0072653); De Novo Triacylglycerol Biosynthesis TG(14:0/14:0/15:0) (SMP0072654); De Novo Triacylglycerol Biosynthesis TG(14:0/14:0/16:0) (SMP0072655); De Novo Triacylglycerol Biosynthesis TG(14:0/14:0/16:1(9Z)) (SMP0072656); De Novo Triacylglycerol Biosynthesis TG(14:0/14:0/18:0) (SMP0072657); De Novo Triacylglycerol Biosynthesis TG(14:0/14:0/18:1(11Z)) (SMP0072658); De Novo Triacylglycerol Biosynthesis TG(14:0/14:0/18:1(9Z)) (SMP0072659); De Novo Triacylglycerol Biosynthesis TG(14:0/14:0/18:2(9Z,12Z)) (SMP0072660); De Novo Triacylglycerol Biosynthesis TG(14:0/14:0/18:3(6Z,9Z,12Z)) (SMP0072661); De Novo Triacylglycerol Biosynthesis TG(14:0/14:0/18:3(9Z,12Z,15Z)) (SMP0072662); De Novo Triacylglycerol Biosynthesis TG(14:0/14:0/18:4(6Z,9Z,12Z,15Z)) (SMP0072663); De Novo Triacylglycerol Biosynthesis TG(14:0/14:0/20:0) (SMP0072664); De Novo Triacylglycerol Biosynthesis TG(14:0/14:0/20:1(11Z)) (SMP0072665); De Novo Triacylglycerol Biosynthesis TG(14:0/14:0/20:2(11Z,14Z)) (SMP0072666); De Novo Triacylglycerol Biosynthesis TG(14:0/14:0/20:3(5Z,8Z,11Z)) (SMP0072667); De Novo Triacylglycerol Biosynthesis TG(14:0/14:0/20:3(8Z,11Z,14Z)) (SMP0072668); De Novo Triacylglycerol Biosynthesis TG(14:0/14:0/20:4(5Z,8Z,11Z,14Z)) (SMP0072669); De Novo Triacylglycerol Biosynthesis TG(14:0/14:0/20:4(8Z,11Z,14Z,17Z)) (SMP0072670); De Novo Triacylglycerol Biosynthesis TG(14:0/14:0/20:5(5Z,8Z,11Z,14Z,17Z)) (SMP0072671); De Novo Triacylglycerol Biosynthesis TG(14:0/14:0/22:0) (SMP0072672); De Novo Triacylglycerol Biosynthesis TG(14:0/14:0/22:1(13Z)) (SMP0072673); De Novo Triacylglycerol Biosynthesis TG(14:0/14:0/22:2(13Z,16Z)) (SMP0072674); De Novo Triacylglycerol Biosynthesis TG(14:0/14:0/22:4(7Z,10Z,13Z,16Z)) (SMP0072675); De Novo Triacylglycerol Biosynthesis TG(14:0/14:0/22:5(4Z,7Z,10Z,13Z,16Z)) (SMP0072676); De Novo Triacylglycerol Biosynthesis TG(14:0/14:0/22:5(7Z,10Z,13Z,16Z,19Z)) (SMP0072677); De Novo Triacylglycerol Biosynthesis TG(14:0/14:0/22:6(4Z,7Z,10Z,13Z,16Z,19Z)) (SMP0072678); De Novo Triacylglycerol Biosynthesis TG(14:0/14:0/24:0) (SMP0072679); De Novo Triacylglycerol Biosynthesis TG(14:0/14:0/24:1(15Z)) (SMP0072680); De Novo Triacylglycerol Biosynthesis TG(14:0/14:1(9Z)/14:1(9Z)) (SMP0072681); De Novo Triacylglycerol Biosynthesis TG(14:0/14:1(9Z)/15:0) (SMP0072682); De Novo Triacylglycerol Biosynthesis TG(14:0/14:1(9Z)/16:0) (SMP0072683); De Novo Triacylglycerol Biosynthesis TG(14:0/14:1(9Z)/16:1(9Z)) (SMP0072684); De Novo Triacylglycerol Biosynthesis TG(14:0/14:1(9Z)/18:0) (SMP0072685); De Novo Triacylglycerol Biosynthesis TG(14:0/14:1(9Z)/18:1(11Z)) (SMP0072686); De Novo Triacylglycerol Biosynthesis TG(14:0/14:1(9Z)/18:1(9Z)) (SMP0072687); De Novo Triacylglycerol Biosynthesis TG(14:0/14:1(9Z)/18:2(9Z,12Z)) (SMP0072688); De Novo Triacylglycerol Biosynthesis TG(14:0/14:1(9Z)/18:3(6Z,9Z,12Z)) (SMP0072689); De Novo Triacylglycerol Biosynthesis TG(14:0/14:1(9Z)/18:3(9Z,12Z,15Z)) (SMP0072690); De Novo Triacylglycerol Biosynthesis TG(14:0/14:1(9Z)/18:4(6Z,9Z,12Z,15Z)) (SMP0072691); De Novo Triacylglycerol Biosynthesis TG(14:0/14:1(9Z)/20:0) (SMP0072692); De Novo Triacylglycerol Biosynthesis TG(14:0/14:1(9Z)/20:1(11Z)) (SMP0072693); De Novo Triacylglycerol Biosynthesis TG(14:0/14:1(9Z)/20:2(11Z,14Z)) (SMP0072694); De Novo Triacylglycerol Biosynthesis TG(14:0/14:1(9Z)/20:3(5Z,8Z,11Z)) (SMP0072695); De Novo Triacylglycerol Biosynthesis TG(14:0/14:1(9Z)/20:3(8Z,11Z,14Z)) (SMP0072696); De Novo Triacylglycerol Biosynthesis TG(14:0/14:1(9Z)/20:4(5Z,8Z,11Z,14Z)) (SMP0072697); De Novo Triacylglycerol Biosynthesis TG(14:0/14:1(9Z)/20:4(8Z,11Z,14Z,17Z)) (SMP0072698); De Novo Triacylglycerol Biosynthesis TG(14:0/14:1(9Z)/20:5(5Z,8Z,11Z,14Z,17Z)) (SMP0072699); De Novo Triacylglycerol Biosynthesis TG(14:0/14:1(9Z)/22:0) (SMP0072700); De Novo Triacylglycerol Biosynthesis TG(14:0/14:1(9Z)/22:1(13Z)) (SMP0072701); De Novo Triacylglycerol Biosynthesis TG(14:0/14:1(9Z)/22:2(13Z,16Z)) (SMP0072702); De Novo Triacylglycerol Biosynthesis TG(14:0/14:1(9Z)/22:4(7Z,10Z,13Z,16Z)) (SMP0072703); De Novo Triacylglycerol Biosynthesis TG(14:0/14:1(9Z)/22:5(4Z,7Z,10Z,13Z,16Z)) (SMP0072704); De Novo Triacylglycerol Biosynthesis TG(14:0/14:1(9Z)/22:5(7Z,10Z,13Z,16Z,19Z)) (SMP0072705); De Novo Triacylglycerol Biosynthesis TG(14:0/14:1(9Z)/22:6(4Z,7Z,10Z,13Z,16Z,19Z)) (SMP0072706); De Novo Triacylglycerol Biosynthesis TG(14:0/14:1(9Z)/24:0) (SMP0072707); De Novo Triacylglycerol Biosynthesis TG(14:0/14:1(9Z)/24:1(15Z)) (SMP0072708); De Novo Triacylglycerol Biosynthesis TG(14:0/15:0/15:0) (SMP0072709); De Novo Triacylglycerol Biosynthesis TG(14:0/15:0/16:0) (SMP0072710); De Novo Triacylglycerol Biosynthesis TG(14:0/15:0/16:1(9Z)) (SMP0072711); De Novo Triacylglycerol Biosynthesis TG(14:0/15:0/18:0) (SMP0072712); De Novo Triacylglycerol Biosynthesis TG(14:0/15:0/18:1(11Z)) (SMP0072713); De Novo Triacylglycerol Biosynthesis TG(14:0/15:0/18:1(9Z)) (SMP0072714); De Novo Triacylglycerol Biosynthesis TG(14:0/15:0/18:2(9Z,12Z)) (SMP0072715); De Novo Triacylglycerol Biosynthesis TG(14:0/15:0/18:3(6Z,9Z,12Z)) (SMP0072716); De Novo Triacylglycerol Biosynthesis TG(14:0/15:0/18:3(9Z,12Z,15Z)) (SMP0072717); De Novo Triacylglycerol Biosynthesis TG(14:0/15:0/18:4(6Z,9Z,12Z,15Z)) (SMP0072718); De Novo Triacylglycerol Biosynthesis TG(14:0/15:0/20:0) (SMP0072719); De Novo Triacylglycerol Biosynthesis TG(14:0/15:0/20:1(11Z)) (SMP0072720); De Novo Triacylglycerol Biosynthesis TG(14:0/15:0/20:2(11Z,14Z)) (SMP0072721); De Novo Triacylglycerol Biosynthesis TG(14:0/15:0/20:3(5Z,8Z,11Z)) (SMP0072722); De Novo Triacylglycerol Biosynthesis TG(14:0/15:0/20:3(8Z,11Z,14Z)) (SMP0072723); De Novo Triacylglycerol Biosynthesis TG(14:0/15:0/20:4(5Z,8Z,11Z,14Z)) (SMP0072724); De Novo Triacylglycerol Biosynthesis TG(14:0/15:0/20:4(8Z,11Z,14Z,17Z)) (SMP0072725); De Novo Triacylglycerol Biosynthesis TG(14:0/15:0/20:5(5Z,8Z,11Z,14Z,17Z)) (SMP0072726); De Novo Triacylglycerol Biosynthesis TG(14:0/15:0/22:0) (SMP0072727); De Novo Triacylglycerol Biosynthesis TG(14:0/15:0/22:1(13Z)) (SMP0072728); De Novo Triacylglycerol Biosynthesis TG(14:0/15:0/22:2(13Z,16Z)) (SMP0072729); De Novo Triacylglycerol Biosynthesis TG(14:0/15:0/22:4(7Z,10Z,13Z,16Z)) (SMP0072730); De Novo Triacylglycerol Biosynthesis TG(14:0/15:0/22:5(4Z,7Z,10Z,13Z,16Z)) (SMP0072731); De Novo Triacylglycerol Biosynthesis TG(14:0/15:0/22:5(7Z,10Z,13Z,16Z,19Z)) (SMP0072732); De Novo Triacylglycerol Biosynthesis TG(14:0/15:0/22:6(4Z,7Z,10Z,13Z,16Z,19Z)) (SMP0072733); De Novo Triacylglycerol Biosynthesis TG(14:0/15:0/24:0) (SMP0072734); De Novo Triacylglycerol Biosynthesis TG(14:0/15:0/24:1(15Z)) (SMP0072735); De Novo Triacylglycerol Biosynthesis TG(14:0/16:0/16:0) (SMP0072736); De Novo Triacylglycerol Biosynthesis TG(14:0/16:0/16:1(9Z)) (SMP0072737); De Novo Triacylglycerol Biosynthesis TG(14:0/16:0/18:0) (SMP0072738); De Novo Triacylglycerol Biosynthesis TG(14:0/16:0/18:1(11Z)) (SMP0072739); De Novo Triacylglycerol Biosynthesis TG(14:0/16:0/18:1(9Z)) (SMP0072740); De Novo Triacylglycerol Biosynthesis TG(14:0/16:0/18:2(9Z,12Z)) (SMP0072741); De Novo Triacylglycerol Biosynthesis TG(14:0/16:0/18:3(6Z,9Z,12Z)) (SMP0072742); De Novo Triacylglycerol Biosynthesis TG(14:0/16:0/18:3(9Z,12Z,15Z)) (SMP0072743); De Novo Triacylglycerol Biosynthesis TG(14:0/16:0/18:4(6Z,9Z,12Z,15Z)) (SMP0072744); De Novo Triacylglycerol Biosynthesis TG(14:0/16:0/20:0) (SMP0072745); De Novo Triacylglycerol Biosynthesis TG(14:0/16:0/20:1(11Z)) (SMP0072746)

Protein: Dihydroxyacetone phosphate acyltransferase (gene GNPAT, UniProt A4IF87, BMDBP00212) (part 17 of 47)